IQCG (Homo sapiens): relations recorded in Comparative Toxicogenomics Database
This database curates links between chemicals and genes. Its gene-to-gene pairs are inferred by rule, often only because both genes are linked to the same chemical, so the cited papers may not show a direct effect.

IQCG has its expression controlled by INS [PMID 28628672]; NOG [PMID 27188386].
IQCG is affected by 3-isobutyl-1-methyl-7H-xanthine [PMID 28628672]; 4,4'-sulfonyldiphenol [PMID 28628672]; Aflatoxin B2 alpha [PMID 30157460]; benzo[a]pyrene [PMID 21632981, 27901495, 30157460]; benzo[e]pyrene [PMID 30157460]; bisphenol A [PMID 28628672]; bisphenol F [PMID 28628672]; carbamazepine [PMID 25979313]; cisplatin [PMID 27392435]; cyclosporin A [PMID 25562108]; dexamethasone [PMID 28628672]; dorsomorphin [PMID 27188386]; doxorubicin [PMID 29803840]; indometacin [PMID 28628672]; lead(0) [PMID 19921347]; methapyrilene [PMID 30157460]; methyl methanesulfonate [PMID 23649840]; methylmercury chloride [PMID 28001369]; ozone [PMID 35430440]; silicon dioxide [PMID 25351596]; sunitinib [PMID 31533062]; temozolomide [PMID 31758290]; trichostatin A [PMID 28542535]; urethane [PMID 28818685]; valproic acid [PMID 23179753, 26272509, 27188386, 28001369, 29154799].